Reaction: 2 S-adenosyl-L-homocysteine + 2 H(+) + tRNA-Containing-N2-dimethylguanine-10 = 2 S-adenosyl-L-methionine + a guanine10 in tRNA
Mass and charge balanced.
Compounds:
- S-adenosyl-L-homocysteine (MNXM1102167; chebi:57856), C14H20N6O5S, charge 0, SMILES NC1=NC=NC2=C1N=CN2[C@@H]1O[C@H](CSCC[C@H]([NH3+])C(=O)[O-])[C@@H](O)[C@H]1O
- H(+) (MNXM1; mnx:PROTON), H, charge 1, SMILES [H+]
- tRNA-Containing-N2-dimethylguanine-10 (MNXM728038; seedM:cpd28562), C12H15N5O11P2*2, charge -2, SMILES [*]OP(=O)([O-])OC[C@H]1O[C@@H](N2C=NC3=C2N=C(N(C)C)NC3=O)[C@H](O)[C@@H]1OP(=O)([O-])O[*]
- S-adenosyl-L-methionine (MNXM1363767; chebi:59789), C15H23N6O5S, charge 1, SMILES C[S+](CC[C@H]([NH3+])C(=O)[O-])C[C@H]1O[C@@H](N2C=NC3=C2N=CN=C3N)[C@H](O)[C@@H]1O
- a guanine10 in tRNA (MNXM5777; metacycM:Guanine10-in-tRNA), C10H11N5O11P2*2, charge -2, SMILES [*]OP(=O)([O-])OC[C@H]1O[C@@H](N2C=NC3=C2N=C(N)NC3=O)[C@H](O)[C@@H]1OP(=O)([O-])O[*]

The same reaction in each source database:
- ModelSEED: 2 S-Adenosyl-L-methionine + Guanine10-in-tRNA = 2 S-Adenosyl-homocysteine + 2 H+ + tRNA-Containing-N2-dimethylguanine-10

Names: PabTrm-m2 2G10 enzyme; N(2),N(2)-dimethylguanosine tRNA methyltransferase; PAB1283; PabTrm-G10; RXN-12373.c; S-adenosyl-L-methionine:tRNA (guanine10-N2)-dimethyltransferase; Trm-G10; tRNA (guanine10-N2)-dimethyltransferase; tRNA (guanine(10)-N(2))-dimethyltransferase
EC numbers: 2.1.1.213 (tRNA (guanine(10)-N(2))-dimethyltransferase)
Source identifiers: ModelSEED rxn22832
MetaNetX MNXR176383
